Chorismate biosynthesis in Brachyspira hyodysenteriae (strain ATCC 49526 / WA1)

Class: Metabolic intermediate biosynthesis

Sub-pathway: chorismate from D-erythrose 4-phosphate and phosphoenolpyruvate
Step 6 of 7: 3-phosphoshikimate 1-carboxyvinyltransferase, gene aroA (BHWA1_00798), UniProt C0QZK3, EC 2.5.1.19
  3-phosphoshikimate + phosphoenolpyruvate => 5-O-(1-carboxyvinyl)-3-phosphoshikimate + phosphate [RHEA:21256]
  Location: Cytoplasm
  Function: Catalyzes the transfer of the enolpyruvyl moiety of phosphoenolpyruvate (PEP) to the 5-hydroxyl of shikimate-3-phosphate (S3P) to produce enolpyruvyl shikimate-3-phosphate and inorganic phosphate.
  Evidence for the pathway: by sequence model
